C5a-C6a:C2b+*-*+O6a:C2b+O5a-C2b+O6a
KEGG reaction class RC01337 (atom-type changes at the reaction centre, the different atoms and the matched atoms)

## Substrate-product pairs
- Fumarate / 2-Hydroxy-6-ketononatrienedioate
- Acrylic acid / 2-Hydroxy-6-oxoocta-2,4,7-trienoate

## Reactions
- 2-Hydroxy-6-oxoocta-2,4,7-trienoate + H2O <=> 2-Hydroxy-2,4-pentadienoate + Acrylic acid (R05362)
- 2-Hydroxy-6-ketononatrienedioate + H2O <=> 2-Hydroxy-2,4-pentadienoate + Fumarate (R06789)

## Pathways
- Phenylalanine metabolism (rn00360)
- Styrene degradation (rn00643)
- Microbial metabolism in diverse environments (rn01120)
- Degradation of aromatic compounds (rn01220)

## Orthologs
- 2-hydroxy-6-oxonona-2,4-dienedioate hydrolase [EC:3.7.1.14] (K05714)
- 2-hydroxymuconate-semialdehyde hydrolase [EC:3.7.1.9] (K10216)
